Regulon: LiuR regulon
Organism: Sphingopyxis alaskensis RB2256
Source: RegPrecise 3
Regulator type: Transcription factor
Regulation mode: repressor
Size: 34 genes in 18 operons
Method: comparative genomics reconstruction; positions are relative to the first gene's start codon
Biological process: Branched-chain amino acid degradation
Regulator family: MerR
Regulator locus tag: Sala_1538
Regulog: LiuR - Sphingomonadales

Regulated operons:
- acdL2-acdH2. Sites: CTTGCCGTTTACGTAAAG at -64 (score 5.4); GTTTACGTAAAGGTGAGC at -58 (score 5.1). Genes: acdL2 (Sala_1104): Acyl-CoA dehydrogenase, long-chain specific, mitochondrial precursor (EC 1.3.99.13); acdH2 (Sala_1105): Acyl-CoA dehydrogenase family protein.
- Sala_0761-Sala_0760. Sites: CTTGACGTTTACGTAAAG at -29 (score 6); GTTTACGTAAAGGGAGAG at -23 (score 4.8). Genes: Sala_0761: Bll4978 protein; Sala_0760: TesB-like acyl-CoA thioesterase 1.
- acdH5. Site: CTTGACGTTTACGTCAAC at -36 (score 5.9). Genes: acdH5 (Sala_2313): Acyl-CoA dehydrogenase, short-chain specific (EC 1.3.99.2).
- Sala_0297-acdB5. Site: GTTGACGTAAACGTCAAT at -56 (score 5.9). Genes: Sala_0297: Gluconate 5-dehydrogenase (EC 1.1.1.69); acdB5 (Sala_0298): Enoyl-CoA hydratase (EC 4.2.1.17).
- Sala_0379. Site: CTTGACGTTAACGTCAAC at -41 (score 6). Genes: Sala_0379: Quino(hemo)protein alcohol dehydrogenase, PQQ-dependent (EC 1.1.99.8).
- acdB2-acdA2. Site: GTTGACGTAAACGTCAAC at -54 (score 6.2). Genes: acdB2 (Sala_1808): Enoyl-CoA hydratase (EC 4.2.1.17); acdA2 (Sala_1809): Acetyl-CoA acetyltransferase.
- acdQ-acdP-Sala_3079. Site: GTTGACGCTTGCGTAAAG at -63 (score 5.5). Genes: acdQ (Sala_3077): Acyl-CoA dehydrogenases; acdP (Sala_3078): Acyl-CoA dehydrogenase family protein; Sala_3079: short-chain dehydrogenase/reductase SDR.
- liuR-acdH. Sites: ATTGACGTTCACGTCAAC at -1 (score 5.3); GTTCACGTCAACGGAAAC at 5 (score 5.3). Genes: liuR (Sala_1538): Predicted transcriptional regulator LiuR of leucine degradation pathway, MerR family; acdH (Sala_1537): Acyl-CoA dehydrogenase (EC 1.3.99.3).
- etfD. Site: GTTGACGGGCGCGTCAAT at -99 (score 4.7). Genes: etfD (Sala_1185): Electron transfer flavoprotein-ubiquinone oxidoreductase (EC 1.5.5.1).
- Sala_0922. Sites: CTTTCCGCTTACGTTAAG at -50 (score 4.4); GCTTACGTTAAGGTCAAT at -44 (score 5.1). Genes: Sala_0922: 2-nitropropane dioxygenase family protein.
- Sala_1854. Sites: CATGACGTTTCCGTCAAC at -36 (score 4.9); GTTTCCGTCAACGTAAGC at -30 (score 5.2). Genes: Sala_1854: Propionyl-CoA carboxylase beta chain (EC 6.4.1.3).
- acdH-acdL-acdA-acdB. Sites: CTTGACGTTTACGTCAAC at -64 (score 5.9); GTTTACGTCAACGTCGGG at -58 (score 5.1). Genes: acdH (Sala_1247): Acyl-CoA dehydrogenase, short-chain specific (EC 1.3.99.2); acdL (Sala_1246): Acyl-CoA dehydrogenase, long-chain specific, mitochondrial precursor (EC 1.3.99.13); acdA (Sala_1245): 3-hydroxyacyl-CoA dehydrogenase; acdB (Sala_1244): 3-ketoacyl-CoA thiolase (EC 2.3.1.16) @ Acetyl-CoA acetyltransferase (EC 2.3.1.9).
- acdB3. Sites: CTTTACGTGAACGTAAAG at -47 (score 5.9); GTGAACGTAAAGGTAAAG at -41 (score 4.8). Genes: acdB3 (Sala_1487): Enoyl-CoA hydratase (EC 4.2.1.17).
- Sala_1639. Sites: CTTGACGTTCACGTTAAG at -35 (score 5.2); GTTCACGTTAAGGGAAAG at -29 (score 5). Genes: Sala_1639: MoxR-like ATPases.
- acdH3-acdA3-Sala_3157-Sala_3156. Sites: CTTGACGTGGACGTAAAC at -93 (score 5.4); GTGGACGTAAACGTAAGG at -87 (score 5.5). Genes: acdH3 (Sala_3159): Acyl-CoA dehydrogenase, short-chain specific (EC 1.3.99.2); acdA3 (Sala_3158): 3-ketoacyl-CoA thiolase (EC 2.3.1.16) @ Acetyl-CoA acetyltransferase (EC 2.3.1.9); Sala_3157: 3-hydroxyacyl-CoA dehydrogenase [isoleucine degradation] (EC 1.1.1.35); Sala_3156: putative 4-hydroxybenzoyl-CoA thioesterase.
- acdB4. Site: CCTTACGTTTACGTAAAG at -75 (score 5.6). Genes: acdB4 (Sala_0583): Enoyl-CoA hydratase [valine degradation] (EC 4.2.1.17).
- acdH4-Sala_3073-Sala_3072. Sites: GTTTACGTGAACGTAAAG at -34 (score 6); GTGAACGTAAAGGGAAAG at -28 (score 4.4). Genes: acdH4 (Sala_3074): Acyl-CoA dehydrogenase (EC 1.3.99.3); Sala_3073: Alcohol dehydrogenase (EC 1.1.1.1); Sala_3072: Predicted aminoglycoside phosphotransferase.
- etfB-etfA. Sites: GTTGACGTTTACGTAAGC at -66 (score 5.9); GTTTACGTAAGCGCAAAT at -60 (score 5.4). Genes: etfB (Sala_0178): Electron transfer flavoprotein, beta subunit; etfA (Sala_0179): Electron transfer flavoprotein, alpha subunit.
